Regulon: nsrR regulon
Species: Bacillus subtilis subsp. subtilis str. 168
Database: Abasy Atlas
Regulator gene: BSU09380, NO-dependent activator of the ResDE regulon (Fe-S NO binding site)

Repressed targets (13):
- ykoP (BSU13360), hypothetical protein: weak evidence
- new_1399409_1400187: weak evidence
- narK (BSU37320), nitrite extrusion protein: weak evidence
- ykuP (BSU14170), flavodoxin-2: weak evidence
- hmp (BSU13040), flavohemoprotein: weak evidence
- nasB (BSU03320), assimilatory nitrate reductase electron transfer subunit: weak evidence
- nasC (BSU03310), assimilatory nitrate reductase catalytic subunit: weak evidence
- ykuO (BSU14160), hypothetical protein: weak evidence
- ykuN (BSU14150), flavodoxin: weak evidence
- nasD (BSU03300), nitrite reductase: weak evidence
- nasE (BSU03290), assimilatory nitrite reductase [NAD(P)H] small subunit: weak evidence
- nasF (BSU03280), uroporphyrinogen-iii C-methyltransferase: weak evidence
- fnr (BSU37310), anaerobic regulatory protein: weak evidence
